1,4-dibromobenzene
Rattus norvegicus, Comparative Toxicogenomics Database, MeSH C066656

1,4-dibromobenzene results in decreased activity of protein:
- Cat (PMID 16411567)
